Reaction: GDP (MNXM1103285) + 3-O-(alpha-L-fucosyl)-L-threonyl-[EGF-like domain protein] (MNXM1563335) = GDP-beta-L-fucose (MNXM1364176) + L-threonyl-[EGF-like domain protein] (MNXM1563337)
Not balanced or not checked.
Compounds:
- GDP (MNXM1103285; chebi:58189), C10H12N5O11P2, charge -3, SMILES NC1=NC2=C(N=CN2[C@@H]2O[C@H](COP(=O)([O-])OP(=O)([O-])[O-])[C@@H](O)[C@H]2O)C(=O)N1
- 3-O-(alpha-L-fucosyl)-L-threonyl-[EGF-like domain protein] (MNXM1563335; rheaG:17923)
- GDP-beta-L-fucose (MNXM1364176; chebi:57273), C16H23N5O15P2, charge -2, SMILES C[C@@H]1O[C@H](OP(=O)([O-])OP(=O)([O-])OC[C@H]2O[C@@H](N3C=NC4=C3N=C(N)NC4=O)[C@H](O)[C@@H]2O)[C@@H](O)[C@H](O)[C@@H]1O
- L-threonyl-[EGF-like domain protein] (MNXM1563337; rheaG:17925)

The same reaction in each source database:
- Rhea: L-threonyl-[EGF-like domain protein] + GDP-beta-L-fucose = 3-O-(alpha-L-fucosyl)-L-threonyl-[EGF-like domain protein] + GDP + H(+)

Names: peptide-O-fucosyltransferase
EC numbers: 2.4.1.221 (peptide-O-fucosyltransferase)
Source identifiers: Rhea 70539
MetaNetX MNXR201470
